EC 2.3.2 (BRENDA)
MetaCyc pathways: arachidonate metabolites biosynthesis; dehydrophos biosynthesis; homophytochelatin biosynthesis; leukotriene biosynthesis; peptidoglycan cross-bridge biosynthesis III (Enterococcus faecalis); peptidoglycan cross-bridge biosynthesis IV (Weissella viridescens); petrobactin biosynthesis; protein SAMPylation and SAMP-mediated thiolation
KEGG pathways: Arachidonic acid metabolism; Biosynthesis of secondary metabolites; Diterpenoid biosynthesis; Peptidoglycan biosynthesis